A third possible mechanism that accounts for formation of the minor diastereomer with deuterium migration and also for formation of regioisomer 30 (deuterated at C1′) is shown in
Palladium-Catalyzed Synthesis of 2,1′-Disubstituted Tetrahydrofurans from γ-Hydroxy Internal Alkenes. Evidence for Alkene Insertion into a Pd-O bond and Stereochemical Scrambling via β-Hydride Elimination. Michael B. Hay, et al. J Am Chem Soc. ;127(47):16468-16476. PMC2750864, S3

A third possible mechanism that accounts for formation of the minor diastereomer with deuterium migration and also for formation of regioisomer 30 (deuterated at C1′) is shown in . Treatment of 31 with a Pd(0) catalyst, an aryl bromide, and NaOtBu could afford palladium(aryl)(alkoxide) complex 39. Syn-insertion of the alkene into the Pd-O bond would provide 40,, which could undergo C-C bond-forming reductive elimination to produce the observed major diastereomer with the deuterium label at C1′ (32). Alternatively, rotation about the C2-C1′ sigma bond of 40 followed by syn-β-hydride elimination (via conformer 40′) would provide palladium(aryl)(hydride)(alkene) complex 41. Reinsertion of the alkene into the Pd-H bond with opposite regiochemistry would give 42, which could then undergo another C2-C1′ sigma bond rotation and syn-β-deuteride elimination (via conformer 42′) to give 43. Reinsertion of the alkene into the Pd-D bond with reversed regiochemistry would provide 44, which could undergo C-C bond-forming reductive elimination to produce the observed minor diastereomer with the deuterium label at C2 (33). Alternatively, intermediate 42 could undergo syn-elimination of the C-3 β-hydrogen followed by regiochemically reversed reinsertion into the Pd-H bond and subsequent C-C bond-forming reductive elimination from 46 to give regioisomeric product 30. The observation that deuterium scrambling in the minor diastereomer is not complete (78% D at C2; 84% H at C1′) could be due to a small amount of diastereomer formation via the competing Wacker-type pathway described above ().
